N1,N6-(di-2,3-dihydroxybenzoyl)-L-lysyl-[MxcG non-ribosomal peptide synthase] (cpd48839) in ModelSEED biochemistry

formula C34H46N5O15PR2S, charge 0; SMILES *[NH2+][C@@H](COP(=O)([O-])OCC(C)(C)[C@@H](O)C(=O)NCCC(=O)NCCSC(=O)[C@H](CCCCNC(=O)c1cccc(O)c1O)NC(=O)c1cccc(O)c1O)C(*)=O

MetaCyc N-N-di23-DHB-Lysyl-MxcG

Formed in:
- 2,3-dihydroxybenzoyl-[MxcF aryl-carrier protein] + N6-(2,3-dihydsroxybenzoyl)-L-lysyl-[MxcG non-ribosomal peptide synthase] <=> H+ + a holo-[MxcF aryl-carrier protein] + N1,N6-(di-2,3-dihydroxybenzoyl)-L-lysyl-[MxcG non-ribosomal peptide synthase] (rxn57786)
Consumed in:
- NADPH + H+ + N1,N6-(di-2,3-dihydroxybenzoyl)-L-lysyl-[MxcG non-ribosomal peptide synthase] <=> NADP + myxochelin aldehyde intermediate + a holo-[MxcG non-ribosomal peptide synthase] (rxn58072)